acetylleucyl-leucyl-norleucinal
organism not stated, Comparative Toxicogenomics Database, MeSH C063261

Acetylleucyl-leucyl-norleucinal results in decreased activity of protein:
- CAPN2 (PMID 12953835)

Acetylleucyl-leucyl-norleucinal results in decreased susceptibility to protein:
- IL1B (PMID 18606398)

Interactions in context:
- acetylleucyl-leucyl-norleucinal inhibits the reaction [IL1B protein results in increased activity of CASP3 protein] (PMID 18606398)
- [acetylleucyl-leucyl-norleucinal co-treated with IL1B protein] results in increased ubiquitination of NFKBIA protein (PMID 18606398)
- acetylleucyl-leucyl-norleucinal promotes the reaction [IL1B protein results in increased phosphorylation of NFKBIA protein] (PMID 18606398)
